# FLT1
Type: protein
Organism: Homo sapiens
Identifier: P17948
Protein name: Vascular endothelial growth factor receptor 1

Curated causal relations that act on it:
- VEGFA (Vascular endothelial growth factor A, long form) up-regulates FLT1 by binding.
  Evidence (PMID 14704231; Homo sapiens, uveal melanoma cell): Vegf exerts its action by binding to vegfr-1 and vegfr-2.
- FLT1 (Vascular endothelial growth factor receptor 1) up-regulates FLT1 by phosphorylation at Tyr1242 (ATSMFDDyQGDSSTL), Tyr1213 (GSSDDVRyVNAFKFM), Tyr1327 (CCSPPPDyNSVVLYS), Tyr1333 (DYNSVVLySTPPI), Tyr1169 (VQQDGKDyIPINAIL).
  Evidence (PMID 9722576; Homo sapiens): Receptor tyrosine phosphorylation is crucial for signal transduction by creating high affinity binding sites for src homology 2 domain-containing molecules. By expressing the intracellular domain of flt-1/vascular endothelial growth factor receptor-1 in the baculosystem, we identified two major tyrosine phosphorylation sites at tyr-1213 and tyr-1242 and two minor tyrosine phosphorylation sites at tyr-1327 and tyr-1333 in this receptor.
  Evidence (PMID 11583921; Homo sapiens): Vegfr-1 mutated at y1213, y1242, and y1333 were constructed and expressed in pae cells, to the same level as that of pae/vegfr-1 cells. The mutated vegfr-1 y1213f expressed in pae cells was kinase inactive.
  Evidence (PMID 9722576; Homo sapiens): By expressing the intracellular domain of flt-1/vascular endothelial growth factor receptor-1 in the baculosystem, we identified two major tyrosine phosphorylation sites at tyr-1213 and tyr-1242 and two minor tyrosine phosphorylation sites at tyr-1327 and tyr-1333 in this receptor.
  Evidence (PMID 9299537; Homo sapiens): Tyr-1169 and tyr-1213 on flt-1 were found to be auto-phosphorylated these results strongly suggest that tyr-1169 on flt-1 is a major binding site for plcgamma and important for flt-1 signal transduction within the cell
- 1-[2-chloro-4-[(6,7-dimethoxy-4-quinolinyl)oxy]phenyl]-3-(5-methyl-3-isoxazolyl)urea (chemical) down-regulates FLT1 by chemical inhibition.
  Evidence (Other; Homo sapiens; Selleck)
- 5-[(Z)-(5-Fluoro-2-oxo-1H-indol-3-ylidene)methyl]-N-[(2S)-2-hydroxy-3-morpholin-4-ylpropyl]-2,4-dimethyl-3H-pyrrole-3-carboxamide (chemical) down-regulates the activity of FLT1 by chemical inhibition.
  Evidence (PMID 22037378; in vitro): Our data set represents the most detailed comprehensive assessment of the reactivity of known and clinical kinase inhibitors across the kinome published to date.   The data also show that for at least 15 of the 27 kinases that are the primary, intended targets for the compounds tested and that are represented in the assay panel, selective inhibitors, as assessed by both absolute selectivity across the kinome and selectivity relative to the primary target, are among the 72 tested here.
- Brivanib alaninate (chemical) down-regulates FLT1 by chemical inhibition.
  Evidence (Other; Homo sapiens; Selleck)
- KRN-633 (chemical) down-regulates FLT1 by chemical inhibition.
  Evidence (Other; Homo sapiens; Selleck)
- MK-2461 (chemical) down-regulates FLT1 by chemical inhibition.
  Evidence (Other; Homo sapiens; Selleck)
- N-[[3-fluoro-4-[[2-(1-methyl-4-imidazolyl)-7-thieno[3,2-b]pyridinyl]oxy]anilino]-sulfanylidenemethyl]-2-phenylacetamide (chemical) down-regulates FLT1 by chemical inhibition.
  Evidence (Other; Homo sapiens; Selleck)
- PF-03814735 (chemical) down-regulates FLT1 by chemical inhibition.
  Evidence (Other; Homo sapiens; Selleck)
- axitinib (chemical) down-regulates FLT1 by chemical inhibition.
  Evidence (PMID 21297102; Homo sapiens, breast cancer cell): Axitinib , a highly selective inhibitor of vascular endothelial growth factor receptors taken orally, is approved for second-line treatment of advanced renal cell carcinoma (rcc) after failure of prior treatment with sunitinib or a cytokine.
- linifanib (chemical) down-regulates the activity of FLT1 by chemical inhibition.
  Evidence (PMID 16648571; in vitro): ABT-869 is a structurally novel, receptor tyrosine kinase (RTK) inhibitor that is a potent inhibitor of members of the vascular endothelial growth factor (VEGF) and platelet-derived growth factor (PDGF) receptor families
- motesanib (chemical) down-regulates FLT1 by chemical inhibition.
  Evidence (Other; Homo sapiens; Selleck)
- motesanib (chemical) down-regulates the activity of FLT1 by chemical inhibition.
  Evidence (PMID 22037378; in vitro): Our data set represents the most detailed comprehensive assessment of the reactivity of known and clinical kinase inhibitors across the kinome published to date.   The data also show that for at least 15 of the 27 kinases that are the primary, intended targets for the compounds tested and that are represented in the assay panel, selective inhibitors, as assessed by both absolute selectivity across the kinome and selectivity relative to the primary target, are among the 72 tested here.
- nintedanib (chemical) down-regulates the activity of FLT1 by chemical inhibition.
  Evidence (PMID 18559524; in vitro): In this report, we describe the preclinical profile of BIBF 1120, a combined VEGFR, FGFR, and PDGFR inhibitor currently entering phase III clinical studies in non–small cell lung carcinoma and other cancers.
- nintedanib (chemical) down-regulates FLT1 by chemical inhibition.
  Evidence (Other; Homo sapiens; Selleck)
- pazopanib (chemical) down-regulates the activity of FLT1 by chemical inhibition.
  Evidence (PMID 18620382; Homo sapiens, HUVEC cell): Pyrimidine 13 showed good potency against all the human VEGFR receptors with an IC50 of 10, 30, and 47 nM for VEGFR-1, -2, and -3, respectively. Significant activity was also seen against the closely related tyrosine receptor kinases PDGFRβ, c-Kit, FGF-R1, and c-fms with IC50's of 84, 74, 140, and 146 nM, respectively.
  Evidence (PMID 22037378; in vitro): Our data set represents the most detailed comprehensive assessment of the reactivity of known and clinical kinase inhibitors across the kinome published to date.   The data also show that for at least 15 of the 27 kinases that are the primary, intended targets for the compounds tested and that are represented in the assay panel, selective inhibitors, as assessed by both absolute selectivity across the kinome and selectivity relative to the primary target, are among the 72 tested here.
- pazopanib hydrochloride (chemical) down-regulates FLT1 by chemical inhibition.
  Evidence (Other; Homo sapiens; Selleck)
- regorafenib (chemical) down-regulates the activity of FLT1 by chemical inhibition.
  Evidence (PMID 24756792; Homo sapiens): In biochemical in vitro or cell-based assays, Regorafenib or its major human active metabolites M-2 and M-5 inhibited the activity of RET,VEGFR 1-3, KIT, PDGFR-alpha, PDGFR-beta, FGFR1, FGFR2, TIE2, DDR2, TrkA, Eph2A, RAF-1, BRAF, BRAFV600E, SAPK2, PTK5, and Abl at concentrations that can be achieved clinically.
- sorafenib tosylate (chemical) down-regulates the activity of FLT1 by chemical inhibition.
  Evidence (PMID 16757355; in vitro): Further characterization of sorafenib revealed that this molecule was a multikinase inhibitor that targeted the vascular endothelial growth factor receptor family (VEGFR-2 and VEGFR-3) and platelet-derived growth factor receptor family (PDGFR-beta and Kit), which play key roles in tumor progression and angiogenesis. The in vitro and cellular profile of sorafenib is summarized in Table I.
- sunitinib (chemical) down-regulates FLT1 by chemical inhibition.
  Evidence (PMID 21423276; Homo sapiens): The vegfr/pdgfr inhibitor sunitinib (selleck) was used at 35 mg/kg in citrate-buffered water and administered daily by oral gavage for 7 days.
  Evidence (PMID 20185585; Homo sapiens, B-lymphocyte): The vegfr/pdgfr inhibitor sunitinib (selleck) was used at 35 mg/kg in citrate-buffered water and administered daily by oral gavage for 7 days.
  Evidence (PMID 21993628; Homo sapiens): The vegfr/pdgfr inhibitor sunitinib (selleck) was used at 35 mg/kg in citrate-buffered water and administered daily by oral gavage for 7 days.
- vatalanib (chemical) down-regulates FLT1 by chemical inhibition.
  Evidence (Other; Homo sapiens; Selleck)
- PTPRJ (Receptor-type tyrosine-protein phosphatase eta) down-regulates FLT1 by dephosphorylation.
  Evidence (PMID 12771128; Homo sapiens): Vegf acts by binding to two high affinity receptor tyrosine kinases: vegf receptor (vegfr)* 1 also called flt-1, and vegfr-2, also called flk-1/kdr a dominant-negative mutant of high cell densityenhanced ptp 1 (dep-1)//cd148 as well as reduction of its expression by rna interference partially restore vegfr-2 phosphorylation and map kinase activation.